Regulon: FUS3 regulon
Organism: Arabidopsis thaliana
Source: ATRM (Arabidopsis Transcriptional Regulatory Map)
Regulator gene: AT3G26790, AP2/B3-like transcriptional factor family protein

Activated targets (10):
- AT1G62290, Saposin-like aspartyl protease family protein: PMID 15695450
- CRC (AT1G69180), Plant-specific transcription factor YABBY family protein: PMID 18508955, 15695463
- GEA6 (AT2G40170), Stress induced protein: PMID 12529517
- M17 (AT2G41260), glycine-rich protein / late embryogenesis abundant protein (M17): PMID 12529517
- ABI3 (AT3G24650), AP2/B3-like transcriptional factor family protein: PMID 17208960, 14510064, 10634906, 16731585, 12529517, 9286105, 18476867
- FUS3 (AT3G26790), AP2/B3-like transcriptional factor family protein: PMID 17208960, 16731585, 18476867
- AT2S3 (AT4G27160), seed storage albumin 3: PMID 18508955, 14597573, 18047557, 15695463
- SDH2-3 (AT5G65165), succinate dehydrogenase 2-3: PMID 19261733
- AT5G66400, Dehydrin family protein: PMID 12529517
- MYBR1 (AT5G67300), myb domain protein r1: PMID 18281415

Repressed targets (5):
- MYB13 (AT1G06180), myb domain protein 13: PMID 9681014
- GA3OX1 (AT1G15550), gibberellin 3-oxidase 1: PMID 15363412
- GA3OX2 (AT1G80340), gibberellin 3-oxidase 2: PMID 15516508, 18422904
- EM1 (AT3G51810), Stress induced protein: PMID 10948227
- TTG1 (AT5G24520), Transducin/WD40 repeat-like superfamily protein: PMID 15516508, 18047557
